MNXR193890: ferredoxin--quinone oxidoreductase (H(+)-translocating)

Reaction: 4 PMF (MNXM01) [side 1] + 2 a reduced ferredoxin [iron-sulfur] cluster (MNXM169) [side 1] + 2 H(+) (MNXM1) [side 1] + plastoquinone-9 (MNXM732531) [side 2] = 4 PMF (MNXM01) [side 2] + 2 an oxidized ferredoxin [iron-sulfur] cluster (MNXM178) [side 1] + plastoquinol-9 (MNXM6387) [side 2]
Mass and charge balanced. Transport between compartments.
Compounds:
- PMF (MNXM01; mnx:PMF), H, charge 1, SMILES [H+]
- a reduced ferredoxin [iron-sulfur] cluster (MNXM169; metacycM:Reduced-ferredoxins), Fe2S2*8, charge 1, SMILES [*][*][Fe+2]1([*][*])[S-2][Fe+3]([*][*])([*][*])[S-2]1
- H(+) (MNXM1; mnx:PROTON), H, charge 1, SMILES [H+]
- plastoquinone-9 (MNXM732531; chebi:28377), C53H80O2, charge 0, SMILES CC(C)=CCC/C(C)=C/CC/C(C)=C/CC/C(C)=C/CC/C(C)=C/CC/C(C)=C/CC/C(C)=C/CC/C(C)=C/CC/C(C)=C/CC1=CC(=O)C(C)=C(C)C1=O
- an oxidized ferredoxin [iron-sulfur] cluster (MNXM178; metacycM:Oxidized-ferredoxins), Fe2S2*8, charge 2, SMILES [*][*][Fe+3]1([*][*])[S-2][Fe+3]([*][*])([*][*])[S-2]1
- plastoquinol-9 (MNXM6387; chebi:28026), C53H82O2, charge 0, SMILES CC(C)=CCC/C(C)=C/CC/C(C)=C/CC/C(C)=C/CC/C(C)=C/CC/C(C)=C/CC/C(C)=C/CC/C(C)=C/CC/C(C)=C/CC1=C(O)C(C)=C(C)C(O)=C1
EC numbers: 7.1.1.10 (ferredoxin--quinone oxidoreductase (H(+)-translocating))

The same reaction in each source database:
- MetaCyc RXN-22408: 2 a reduced ferredoxin [iron-sulfur] cluster [outside] + 6 H+ [outside] + a plastoquinone [inside] => 4 H+ [inside] + 2 an oxidized ferredoxin [iron-sulfur] cluster [outside] + a plastoquinol [inside]
